Drug: Quetiapine fumarate (JP19/USP)
KEGG drug D00458
Also called: Seroquel (TN)

## Properties
Formula: (C21H25N3O2S)2. C4H4O4
Exact mass: 882.3445
Mol weight: 883.09

## Efficacy
Antipsychotic

## Diseases
Schizophrenia
Bipolar disorder

## Targets
HTR2A
DRD2

## Pathways of the targets
Neuroactive ligand-receptor interaction (hsa04080)
Serotonergic synapse (hsa04726)
Dopaminergic synapse (hsa04728)

## Metabolism
Enzyme: CYP3A4

## Class
Neuropsychiatric agent
DG01478  Dopamine antagonist
DG01474  Dopamine D2-receptor antagonist
DG03200  Antipsychotic agent
DG03064  Atypical antipsychotic
Anti-allergic agent
DG01557  Histamine receptor antagonist
DG01482  Histamine receptor H1 antagonist
Metabolizing enzyme substrate
DG01633  CYP3A/CYP3A4 substrate
DG02913  CYP3A4 substrate

## Products
QUETIAPINE (ACI Healthcare USA), QUETIAPINE (ASCLEMED USA), QUETIAPINE (Accord Healthcare), QUETIAPINE (AlignScience Pharma), QUETIAPINE (Aphena Pharma Solutions - Tennessee), QUETIAPINE (Ascend Laboratories), QUETIAPINE (BluePoint Laboratories), QUETIAPINE (Bryant Ranch Prepack), QUETIAPINE (Bryant Ranch Prepack), QUETIAPINE (Bryant Ranch Prepack), QUETIAPINE (Bryant Ranch Prepack), QUETIAPINE (Cardinal Health 107), QUETIAPINE (Coupler LLC), QUETIAPINE (Coupler LLC), QUETIAPINE (Golden State Medical Supply), QUETIAPINE (Lupin Pharmaceuticals), QUETIAPINE (Macleods Pharmaceuticals Limited), QUETIAPINE (Major Pharmaceuticals), QUETIAPINE (Major Pharmaceuticals), QUETIAPINE (NuCare Pharmaceuticals), QUETIAPINE (PD-Rx Pharmaceuticals), QUETIAPINE (Proficient Rx LP), QUETIAPINE (Proficient Rx LP), QUETIAPINE (Proficient Rx LP), QUETIAPINE (REMEDYREPACK), QUETIAPINE (REMEDYREPACK), QUETIAPINE (REMEDYREPACK), QUETIAPINE (REMEDYREPACK), QUETIAPINE (REMEDYREPACK), QUETIAPINE (REMEDYREPACK), QUETIAPINE (REMEDYREPACK), QUETIAPINE (ST. MARY'S MEDICAL PARK PHARMACY), QUETIAPINE (ScieGen Pharmaceuticals), QUETIAPINE (Solco Healthcare U.S.), QUETIAPINE (Solco Healthcare US), QUETIAPINE (Teva Pharmaceuticals USA), QUETIAPINE (Unichem Pharmaceuticals (USA)), QUETIAPINE FUMARATE (: Preferred Pharmaceuticals), QUETIAPINE FUMARATE (A-S Medication Solutions), QUETIAPINE FUMARATE (A-S Medication Solutions), QUETIAPINE FUMARATE (A-S Medication Solutions), QUETIAPINE FUMARATE (A-S Medication Solutions), QUETIAPINE FUMARATE (A-S Medication Solutions), QUETIAPINE FUMARATE (A-S Medication Solutions), QUETIAPINE FUMARATE (A-S Medication Solutions), QUETIAPINE FUMARATE (A-S Medication Solutions), QUETIAPINE FUMARATE (A-S Medication Solutions), QUETIAPINE FUMARATE (Accord Healthcare), QUETIAPINE FUMARATE (Accord Healthcare), QUETIAPINE FUMARATE (Advanced Rx Pharmacy of Tennessee), QUETIAPINE FUMARATE (Advanced Rx Pharmacy of Tennessee), QUETIAPINE FUMARATE (Advanced Rx of Tennessee), QUETIAPINE FUMARATE (Alembic Pharmaceuticals Limited), QUETIAPINE FUMARATE (American Health Packaging), QUETIAPINE FUMARATE (Aphena Pharma Solutions - Tennessee), QUETIAPINE FUMARATE (Aurobindo Pharma Limited), QUETIAPINE FUMARATE (Aurobindo Pharma Limited), QUETIAPINE FUMARATE (AvPAK), QUETIAPINE FUMARATE (BluePoint Laboratories), QUETIAPINE FUMARATE (Bryant Ranch Prepack), QUETIAPINE FUMARATE (Bryant Ranch Prepack), QUETIAPINE FUMARATE (Bryant Ranch Prepack), QUETIAPINE FUMARATE (Bryant Ranch Prepack), QUETIAPINE FUMARATE (Bryant Ranch Prepack), QUETIAPINE FUMARATE (Bryant Ranch Prepack), QUETIAPINE FUMARATE (Bryant Ranch Prepack), QUETIAPINE FUMARATE (Bryant Ranch Prepack), QUETIAPINE FUMARATE (Bryant Ranch Prepack), QUETIAPINE FUMARATE (Bryant Ranch Prepack), QUETIAPINE FUMARATE (Bryant Ranch Prepack), QUETIAPINE FUMARATE (Bryant Ranch Prepack), QUETIAPINE FUMARATE (Bryant Ranch Prepack), QUETIAPINE FUMARATE (Bryant Ranch Prepack), QUETIAPINE FUMARATE (Bryant Ranch Prepack), QUETIAPINE FUMARATE (Bryant Ranch Prepack), QUETIAPINE FUMARATE (Bryant Ranch Prepack), QUETIAPINE FUMARATE (Bryant Ranch Prepack), QUETIAPINE FUMARATE (Bryant Ranch Prepack), QUETIAPINE FUMARATE (Bryant Ranch Prepack), QUETIAPINE FUMARATE (Bryant Ranch Prepack), QUETIAPINE FUMARATE (Bryant Ranch Prepack), QUETIAPINE FUMARATE (Bryant Ranch Prepack), QUETIAPINE FUMARATE (Camber Pharmaceuticals), QUETIAPINE FUMARATE (Coupler LLC), QUETIAPINE FUMARATE (Coupler LLC), QUETIAPINE FUMARATE (Coupler LLC), QUETIAPINE FUMARATE (Coupler LLC), QUETIAPINE FUMARATE (Coupler LLC), QUETIAPINE FUMARATE (Coupler LLC), QUETIAPINE FUMARATE (Coupler LLC), QUETIAPINE FUMARATE (Coupler LLC), QUETIAPINE FUMARATE (Direct Rx), QUETIAPINE FUMARATE (Direct_Rx), QUETIAPINE FUMARATE (Direct_Rx), QUETIAPINE FUMARATE (Direct_Rx), QUETIAPINE FUMARATE (Direct_Rx), QUETIAPINE FUMARATE (Golden State Medical Supply), QUETIAPINE FUMARATE (Hikma Pharmaceuticals USA), QUETIAPINE FUMARATE (Ingenus Pharmaceuticals), QUETIAPINE FUMARATE (Lupin Pharmaceuticals), QUETIAPINE FUMARATE (Macleods Pharmaceuticals Limited), QUETIAPINE FUMARATE (NCS HealthCare of KY), QUETIAPINE FUMARATE (NorthStar Rx LLC), QUETIAPINE FUMARATE (NuCare Pharmaceuticals), QUETIAPINE FUMARATE (NuCare Pharmaceuticals), QUETIAPINE FUMARATE (NuCare Pharmaceuticals), QUETIAPINE FUMARATE (NuCare Pharmaceuticals), QUETIAPINE FUMARATE (NuCare Pharmaceuticals), QUETIAPINE FUMARATE (Preferred Pharmaceuticals), QUETIAPINE FUMARATE (Preferred Pharmaceuticals), QUETIAPINE FUMARATE (Preferred Pharmaceuticals), QUETIAPINE FUMARATE (Preferred Pharmaceuticals), QUETIAPINE FUMARATE (Preferred Pharmaceuticals), QUETIAPINE FUMARATE (Preferred Pharmaceuticals), QUETIAPINE FUMARATE (Proficient Rx LP), QUETIAPINE FUMARATE (Proficient Rx LP), QUETIAPINE FUMARATE (Proficient Rx LP), QUETIAPINE FUMARATE (Proficient Rx LP), QUETIAPINE FUMARATE (Proficient Rx LP), QUETIAPINE FUMARATE (Proficient Rx LP), QUETIAPINE FUMARATE (Proficient Rx LP), QUETIAPINE FUMARATE (Quallent Pharmaceuticals Health LLC), QUETIAPINE FUMARATE (REMEDYREPACK), QUETIAPINE FUMARATE (REMEDYREPACK), QUETIAPINE FUMARATE (REMEDYREPACK), QUETIAPINE FUMARATE (REMEDYREPACK), QUETIAPINE FUMARATE (REMEDYREPACK), QUETIAPINE FUMARATE (REMEDYREPACK), QUETIAPINE FUMARATE (REMEDYREPACK), QUETIAPINE FUMARATE (REMEDYREPACK), QUETIAPINE FUMARATE (REMEDYREPACK), QUETIAPINE FUMARATE (REMEDYREPACK), QUETIAPINE FUMARATE (REMEDYREPACK), QUETIAPINE FUMARATE (REMEDYREPACK), QUETIAPINE FUMARATE (REMEDYREPACK), QUETIAPINE FUMARATE (Rising Pharma Holdings), QUETIAPINE FUMARATE (ST. MARY'S MEDICAL PARK PHARMACY), QUETIAPINE FUMARATE (St. Mary's Medical Park Pharmacy), QUETIAPINE FUMARATE (St. Mary's Medical Park Pharmacy), QUETIAPINE FUMARATE (Sun Pharmaceutical Industries), QUETIAPINE FUMARATE (Unichem Pharmaceuticals (USA)), QUETIAPINE FUMARATE (Unit Dose Solutions), QUETIAPINE FUMARATE (Unit Dose Solutions), QUETIAPINE FUMARATE (Unit Dose Solutions), QUETIAPINE FUMARATE (Unit Dose Solutions), QUETIAPINE FUMARATE (XLCare Pharmaceuticals), QUETIAPINE FUMARATE ER (Direct_Rx), QUETIAPINE FUMARATE ER (Direct_Rx), QUETIAPINE FUMARATE ER (Direct_Rx), QUETIAPINE FUMARATE ER (Direct_Rx), QUETIAPINE FUMARATE ER (Direct_Rx), QUETIAPINE FUMARATE ER (Direct_rx)

## Classification
Anatomical Therapeutic Chemical (ATC) classification > N NERVOUS SYSTEM > N05 PSYCHOLEPTICS > N05A ANTIPSYCHOTICS > N05AH Diazepines, oxazepines, thiazepines and oxepines > N05AH04 Quetiapine
USP drug classification > Antidepressants > Antidepressants, Other > Quetiapine
USP drug classification > Antipsychotics > 2nd Generation/Atypical > Quetiapine
USP drug classification > Bipolar Agents > Bipolar Agents, Other > Quetiapine
Therapeutic category of drugs in Japan > 1  Agents affecting nervous system and sensory organs > 11  Agents affecting central nervous system > 117  Psychotropics > 1179  Others
Drug groups > Neuropsychiatric agent > DG01478  Dopamine antagonist > DG01474  Dopamine D2-receptor antagonist > DG00899  Quetiapine
Drug groups > Neuropsychiatric agent > DG03200  Antipsychotic agent > DG03064  Atypical antipsychotic > DG00899  Quetiapine
Drug groups > Anti-allergic agent > DG01557  Histamine receptor antagonist > DG01482  Histamine receptor H1 antagonist > DG00899  Quetiapine
Drug groups > Metabolizing enzyme substrate > DG01633  CYP3A/CYP3A4 substrate > DG02913  CYP3A4 substrate > DG00899  Quetiapine
Target-based classification of drugs > G Protein-coupled receptors > Rhodopsin family > Dopamine > DRD2
Target-based classification of drugs > G Protein-coupled receptors > Rhodopsin family > Serotonin > HTR2A
Drugs listed in the Japanese Pharmacopoeia > Chemicals
New drug approvals in Japan [br08318.html] > Drugs with new active ingredients
Drug metabolizing enzymes and transporters [br08309.html] > Drug metabolizing enzymes

## Comment
Multi-acting-receptor-targeting-antipsychotics (MARTA)
Therapeutic category: 1179
ATC code: N05AH04
Chemical structure group: DG00899
Product (DG00899): D00458<JP/US>

## Cross-references
CAS: 111974-72-2
PubChem: 7847524
ChEBI: 8708
LigandBox: D00458
J-GLOBAL: J388.154G
